Organism: Mus musculus
Assembly: Homodimer

Components:
- pyridoxal 5'-phosphate (CHEBI:18405), 2 copies
- Gad2 (Glutamate decarboxylase 2, UniProt P48320), 2 copies

EC: 4.1.1.15
Evidence: biological system reconstruction evidence based on orthology evidence used in manual assertion (ECO:0005544)
References: PMID 20636380

Complex: Glutamate decarboxylase 2 complex
Complex Portal accession: CPX-3062
Also called: glutamic acid decarboxylase 2; GAD65 complex; DCE2 complex

An essential enzyme that catalyzes the production of the inhibitory neurotransmitter GABA (gamma-aminobutyric acid, CHEBI:16865) from glutamate (CHEBI:16015) and controls fundamental processes such as neurogenesis, synaptogenesis, movement and tissue development and protection against neural injury. and is used as energy source through GABA shunt. Involved in intermediary metabolism, participating in the GABA shunt, which bypasses two steps of the TCA cycle. Approximately 80% of GAD2 exists in the inactive apo form and is activated to produce extra GABA when required.

Properties: GAD2 is always membrane-anchored.

Gene Ontology: glutamate decarboxylation to succinate (GO:0006540); protein-pyridoxal-5-phosphate linkage (GO:0018352); gamma-aminobutyric acid biosynthetic process (GO:0009449); gamma-aminobutyric acid secretion, neurotransmission (GO:0061534); negative regulation of synaptic transmission, GABAergic (GO:0032229); glutamate decarboxylase complex (GO:1902793); glutamate binding (GO:0016595); neurotransmitter biosynthetic process (GO:0042136)